Organism: Mycobacterium bovis (strain ATCC BAA-935 / AF2122/97)

Sub-pathway: (S)-malate from fumarate
Step 1 of 1: Fumarate hydratase class II, gene fumC (BQ2027_MB1128C), UniProt Q7U0N6, EC 4.2.1.2
  (S)-malate = fumarate + H2O [RHEA:12460]
  Location: Cytoplasm
  Evidence for the pathway: by sequence model

Sub-pathway: oxaloacetate from (S)-malate (quinone route)
Step 1 of 1: Probable malate:quinone oxidoreductase, gene mqo (BQ2027_MB2877C), UniProt P65420, EC 1.1.5.4
  (S)-malate + a quinone = a quinol + oxaloacetate [RHEA:46012]
  Cofactors: FAD

Sub-pathway: isocitrate from oxaloacetate
Step 1 of 2: Putative citrate synthase 2, gene citA (BQ2027_MB0913C), UniProt P63778, EC 2.3.3.16
  oxaloacetate + acetyl-CoA + H2O = citrate + CoA + H(+) [RHEA:16845]

Sub-pathway: succinate from 2-oxoglutarate (transferase route)
Step 1 of 2: Multifunctional 2-oxoglutarate metabolism enzyme, gene kgd (BQ2027_MB1280C), UniProt Q7U0A6, EC 2.2.1.5, 4.1.1.71, 1.2.4.2, 2.3.1.61
  glyoxylate + 2-oxoglutarate + H(+) = 2-hydroxy-3-oxoadipate + CO2 [RHEA:14341]
  2-oxoglutarate + H(+) = succinate semialdehyde + CO2 [RHEA:10524]
  N(6)-[(R)-lipoyl]-L-lysyl-[protein] + 2-oxoglutarate + H(+) = N(6)-[(R)-S(8)-succinyldihydrolipoyl]-L-lysyl-[protein] + CO2 [RHEA:12188]
  N(6)-[(R)-dihydrolipoyl]-L-lysyl-[protein] + succinyl-CoA = N(6)-[(R)-S(8)-succinyldihydrolipoyl]-L-lysyl-[protein] + CoA [RHEA:15213]
  Cofactors: Mg(2+), thiamine diphosphate
  Regulation: Alpha-ketoglutarate dehydrogenase and decarboxylase activities are inhibited by unphosphorylated GarA, and allosterically activated by acetyl-CoA, the main substrate of the TCA cycle.

Sub-pathway: succinyl-CoA from 2-oxoglutarate (dehydrogenase route)
Step 1 of 1: Multifunctional 2-oxoglutarate metabolism enzyme, gene kgd (BQ2027_MB1280C), UniProt Q7U0A6, EC 2.2.1.5, 4.1.1.71, 1.2.4.2, 2.3.1.61
  glyoxylate + 2-oxoglutarate + H(+) = 2-hydroxy-3-oxoadipate + CO2 [RHEA:14341]
  2-oxoglutarate + H(+) = succinate semialdehyde + CO2 [RHEA:10524]
  N(6)-[(R)-lipoyl]-L-lysyl-[protein] + 2-oxoglutarate + H(+) = N(6)-[(R)-S(8)-succinyldihydrolipoyl]-L-lysyl-[protein] + CO2 [RHEA:12188]
  N(6)-[(R)-dihydrolipoyl]-L-lysyl-[protein] + succinyl-CoA = N(6)-[(R)-S(8)-succinyldihydrolipoyl]-L-lysyl-[protein] + CoA [RHEA:15213]
  Cofactors: Mg(2+), thiamine diphosphate
  Regulation: Alpha-ketoglutarate dehydrogenase and decarboxylase activities are inhibited by unphosphorylated GarA, and allosterically activated by acetyl-CoA, the main substrate of the TCA cycle.
  Function: Shows three enzymatic activities that share a first common step, the attack of thiamine-PP on 2-oxoglutarate (alpha-ketoglutarate, KG), leading to the formation of an enamine-thiamine-PP intermediate upon decarboxylation. Thus, displays KGD activity, catalyzing the decarboxylation from five-carbon 2-oxoglutarate to four-carbon succinate semialdehyde (SSA). Also catalyzes C-C bond formation between the activated aldehyde formed after decarboxylation of alpha-ketoglutarate and the carbonyl of glyoxylate (GLX), to yield 2-hydroxy-3-oxoadipate (HOA), which spontaneously decarboxylates to form 5-hydroxylevulinate (HLA). And is also a component of the 2-oxoglutarate dehydrogenase (ODH) complex, that catalyzes the overall conversion of 2-oxoglutarate to succinyl-CoA and CO(2). The KG decarboxylase and KG dehydrogenase reactions provide two alternative, tightly regulated, pathways connecting the oxidative and reductive branches of the TCA cycle (By similarity).

Sub-pathway: succinate from succinyl-CoA (ligase route)
Step 1 of 1: Succinate--CoA ligase [ADP-forming] subunit beta, gene sucC (BQ2027_MB0976), UniProt Q7U0Z1, EC 6.2.1.5
  succinyl-CoA + ADP + phosphate => succinate + ATP + CoA [RHEA:17661]
  succinyl-CoA + GDP + phosphate => GTP + succinate + CoA [RHEA:22120]
  Cofactors: Mg(2+)
  Function: Succinyl-CoA synthetase functions in the citric acid cycle (TCA), coupling the hydrolysis of succinyl-CoA to the synthesis of either ATP or GTP and thus represents the only step of substrate-level phosphorylation in the TCA. The beta subunit provides nucleotide specificity of the enzyme and binds the substrate succinate, while the binding sites for coenzyme A and phosphate are found in the alpha subunit.
  Evidence for the pathway: by sequence model
Step 1 of 1: Succinate--CoA ligase [ADP-forming] subunit alpha, gene sucD (BQ2027_MB0977), UniProt Q7U0Z0, EC 6.2.1.5
  succinyl-CoA + ADP + phosphate => succinate + ATP + CoA [RHEA:17661]
  succinyl-CoA + GDP + phosphate => GTP + succinate + CoA [RHEA:22120]
  Function: Succinyl-CoA synthetase functions in the citric acid cycle (TCA), coupling the hydrolysis of succinyl-CoA to the synthesis of either ATP or GTP and thus represents the only step of substrate-level phosphorylation in the TCA. The alpha subunit of the enzyme binds the substrates coenzyme A and phosphate, while succinate binding and nucleotide specificity is provided by the beta subunit.
  Evidence for the pathway: by sequence model

Pathway: tricarboxylic acid cycle (carbohydrate metabolism) in Mycobacterium bovis (strain ATCC BAA-935 / AF2122/97).
